Glycine, Serine, and Threonine Metabolism in an organism that the file does not name
Subsystem of OptFlux repository model iSR432, a genome-scale metabolic model of an organism that the file does not name. It holds 1 reaction.

reaction | equation | compartment | EC | gene rule | PMID
SPTi: serine-pyruvateaminotransferase(irreversible),peroxisomal | Pyruvate + ser-L <=> ala-L + Hydroxypyruvate | cytosol | 2.6.1.51 | - | -